MNXR170475: reaction in the MetaNetX namespace

Reaction: (4Z,7Z,10Z,13Z,16Z,19Z)-docosahexaenoyl-CoA (MNXM1104405) + 1-(9Z-octadecenoyl)-sn-glycero-3-phosphate (MNXM734215) = 1-(9Z-octadecenoyl)-2-(4Z,7Z,10Z,13Z,16Z,19Z-docosahexaenoyl)-sn-glycero-3-phosphate (MNXM66687) + CoA (MNXM727276)
Mass and charge balanced.

The same reaction in each source database:
- Rhea 55312: (4Z,7Z,10Z,13Z,16Z,19Z)-docosahexaenoyl-CoA + 1-(9Z-octadecenoyl)-sn-glycero-3-phosphate = 1-(9Z-octadecenoyl)-2-(4Z,7Z,10Z,13Z,16Z,19Z-docosahexaenoyl)-sn-glycero-3-phosphate + CoA
